A drug

Properties
Type: Monoclonal antibody

Efficacy
Antineoplastic

This drug is Vandortuzumab (USAN).
KEGG drug D11001

Cross-references
CAS: 1557989-52-2
PubChem: 350078339
